Reaction: FAD + Pentanoyl-CoA <-> FADH2 + trans-Pent-2-enoyl-CoA (SABIO-RK)

Homo sapiens: butyryl-CoA dehydrogenase (EC 1.3.8.1), ACADS (P16219). Source: Purification and properties of short chain acyl-CoA, medium chain acyl-CoA, and isovaleryl-CoA dehydrogenases from human liver (PMID 3597357).
  FAD + Pentanoyl-CoA => FADH2 + trans-Pent-2-enoyl-CoA; tissue liver; activated by Phenazine methosulfate
  Pentanoyl-CoA + FAD => trans-Pent-2-enoyl-CoA + FADH2; tissue liver; activated by Electron-transferring flavoprotein
  Pentanoyl-CoA + FAD => FADH2 + trans-Pent-2-enoyl-CoA; tissue liver; activated by Phenazine methosulfate; pH 8, 32 °C; concentration(Phenazine methosulfate) 0.0015 M, concentration(unknown compound) 0.004 to 0.01 mg/ml, kcat 40 s^-1, concentration(Pentanoyl-CoA) 0.0001 M, Km(Pentanoyl-CoA) 3.33e-05 M, concentration(FAD) 0.0001 M, kcat/Km(Pentanoyl-CoA) 1.2e+06 M^-1 s^-1
Homo sapiens: isovaleryl-CoA dehydrogenase (EC 1.3.8.4), IVD (P26440). Source: Purification and properties of short chain acyl-CoA, medium chain acyl-CoA, and isovaleryl-CoA dehydrogenases from human liver (PMID 3597357).
  FAD + Pentanoyl-CoA => FADH2 + trans-Pent-2-enoyl-CoA; tissue liver; activated by Phenazine methosulfate
  Pentanoyl-CoA + FAD => trans-Pent-2-enoyl-CoA + FADH2; tissue liver; activated by Electron-transferring flavoprotein
  Pentanoyl-CoA + FAD => trans-Pent-2-enoyl-CoA + FADH2; tissue liver; activated by Phenazine methosulfate; pH 8, 32 °C; concentration(Phenazine methosulfate) 0.0015 M, concentration(Pentanoyl-CoA) 0.0001 M, kcat 3.3 s^-1, kcat/Km(Pentanoyl-CoA) 2e+05 M^-1 s^-1, Km(Pentanoyl-CoA) 1.67e-05 M, concentration(unknown compound) 0.004 to 0.01 mg/ml, concentration(FAD) 0.0001 M
Homo sapiens: medium-chain-acyl-CoA dehydrogenase (EC 1.3.8.7), ACADM (P11310). Source: Purification and properties of short chain acyl-CoA, medium chain acyl-CoA, and isovaleryl-CoA dehydrogenases from human liver (PMID 3597357).
  FAD + Pentanoyl-CoA => trans-Pent-2-enoyl-CoA + FADH2; tissue liver; activated by Phenazine methosulfate
  Pentanoyl-CoA + FAD => trans-Pent-2-enoyl-CoA + FADH2; tissue liver; activated by Electron-transferring flavoprotein
  Pentanoyl-CoA + FAD => trans-Pent-2-enoyl-CoA + FADH2; tissue liver; activated by Phenazine methosulfate; pH 8, 32 °C; kcat/Km(Pentanoyl-CoA) 2.5e+05 M^-1 s^-1, kcat 14.1 s^-1, concentration(FAD) 0.0001 M, concentration(Phenazine methosulfate) 0.003 M, concentration(unknown compound) 0.004 to 0.01 mg/ml, concentration(Pentanoyl-CoA) 0.0001 M, Km(Pentanoyl-CoA) 5.63e-05 M
Rattus norvegicus: butyryl-CoA dehydrogenase (EC 1.3.8.1), Acads (P15651). Source: Purification and characterization of short-chain, medium-chain, and long-chain acyl-CoA dehydrogenases from rat liver mitochondria. Isolation of the holo- and apoenzymes and conversion of the apoenzyme to the holoenzyme (PMID 3968063).
  FAD + Pentanoyl-CoA => FADH2 + trans-Pent-2-enoyl-CoA; tissue liver; activated by Phenazine methosulfate; pH 8, 32 °C; kcat/Km(Pentanoyl-CoA) 7.4e+05 M^-1 s^-1, concentration(FAD) 0.0001 M, concentration(unknown compound) 0.002 to 0.02 mg/ml, Km(Pentanoyl-CoA) 3.29e-05 M, concentration(FAD) 0.0015 M, kcat 24.3 s^-1, concentration(Pentanoyl-CoA) 0.0001 M
Rattus norvegicus: medium-chain-acyl-CoA dehydrogenase (EC 1.3.8.7), Acadm (P08503). Source: Purification and characterization of short-chain, medium-chain, and long-chain acyl-CoA dehydrogenases from rat liver mitochondria. Isolation of the holo- and apoenzymes and conversion of the apoenzyme to the holoenzyme (PMID 3968063).
  Pentanoyl-CoA + FAD => FADH2 + trans-Pent-2-enoyl-CoA; tissue liver; activated by Phenazine methosulfate; pH 8, 32 °C; Km(Pentanoyl-CoA) 3.96e-05 M, concentration(FAD) 0.0001 M, concentration(Pentanoyl-CoA) 0.0001 M, kcat 25.4 s^-1, kcat/Km(Pentanoyl-CoA) 6.4e+05 M^-1 s^-1, concentration(unknown compound) 0.002 to 0.02 mg/ml, concentration(Phenazine methosulfate) 0.003 M